# Nr4a2 (nuclear receptor subfamily 4, group A, member 2)

Organism: Rattus norvegicus
Source: PhosphoSitePlus regulatory sites

Modified sites with a known effect (2):
- K91 sumoylation: SGQQSSIkVEDIQMH | process: transcription, inhibited | PMID 14559918; 23358114
- K577 sumoylation: LQRIFYLkLEDLVPP | domain Hormone_recep | process: transcription, inhibited | PMID 14559918

Protein type: DNA-binding; Nuclear receptor
UniProt: Q07917
